FMN biosynthesis in Methanocaldococcus jannaschii (strain ATCC 43067 / DSM 2661 / JAL-1 / JCM 10045 / NBRC 100440) (Methanococcus jannaschii)

Class: Cofactor biosynthesis

Sub-pathway: FMN from riboflavin (CTP route)
Step 1 of 1: Riboflavin kinase, gene ribK (MJ0056), UniProt Q60365, EC 2.7.1.161
  riboflavin + CTP = CDP + FMN + H(+) [RHEA:25021] PMID:18073108, PMID:18245297
  Cofactors: Mg(2+)
  Function: Catalyzes the CTP-dependent phosphorylation of riboflavin (vitamin B2) to form flavin mononucleotide (FMN). Can also utilize UTP as the phosphate donor, although less efficiently, and it is unclear if ATP and GTP can also serve as substrates (PubMed:18245297) or not (PubMed:18073108).
